MNXR154119: Excretion of 7-beta-OH-gliclazide into bile

Reaction: N-((5-hydroxyhexahydrocyclopenta[c]pyrrol-2(1H)-yl)carbamoyl)-4-methylbenzenesulfonamide [side 1] + H(+) [side 2] + ADP [side 2] + phosphate [side 2] = N-((5-hydroxyhexahydrocyclopenta[c]pyrrol-2(1H)-yl)carbamoyl)-4-methylbenzenesulfonamide [side 2] + ATP [side 2] + H2O [side 2]
Mass and charge balanced. Transport between compartments.

The same reaction in each source database:
- BiGG 7BHGLZABCt (Excretion of 7-beta-OH-gliclazide into bile): ADP C10H12N5O10P2 [cytosol] + H+ [cytosol] + Phosphate [cytosol] + 7-beta-OH-gliclazide [extracellular] = ATP C10H12N5O13P3 [cytosol] + H2O H2O [cytosol] + 7-beta-OH-gliclazide [cytosol]
- VMH 7BHGLZABCt: Water [cytosol] + ATP [cytosol] + 7-beta-OH-gliclazide [cytosol] => h [cytosol] + ADP [cytosol] + hydrogenphosphate [cytosol] + 7-beta-OH-gliclazide [extracellular]
